TREM2 mediated innate immune regulation in Alzheimer’s disease
TREM2 regulates innate immunity in Alzheimer’s disease. Jiang-Tao Li, et al. J Neuroinflammation. 2018;15:107. PMC5899410, F3

Schematic illustration of TREM2 mediated innate immune regulation in Alzheimer’s disease. The pathways include (1) Wnt/β-catenin signal pathway, (2) AKT-GSK3β-β-catenin, and (3) NF-κB signal pathway

Text mining of the figure suggests these Homo sapiens genes: TREM2, CTNNB1, IL1B, TNF
Text mining of the figure suggests these Mus musculus genes: Trem2, Ctnnb1, Il1b, Tnf
